DAXX: innate immunity interactions
Curated in InnateDB. Organism: Homo sapiens.

- DAXX physically associates with SPOP (physical association). coimmunoprecipitation, epithelial cell, embryonic kidney cell line, PMID 21988832